Hydantoin-propionate (cpd03299) in ModelSEED biochemistry

formula C6H7N2O4, charge -1, mass 171.0; SMILES O=C([O-])CCc1[nH]c(=O)[nH]c1O; InChIKey AUEWBGSYKYHMCU-UHFFFAOYSA-M

Synonyms: Hydantoin-5-propionate; hydantoin propionate; hydantoin-5-propanoate; hydantoin-5-propionate

KEGG C05565; MetaCyc HYDANTOIN-5-PROPIONATE

Formed in:
- O2 + 2 4-Imidazolone-5-propanoate => 2 Hydantoin-propionate (rxn00050, EC 1.14.13.-)
- H2O + O2 + 4-Imidazolone-5-propanoate => H2O2 + Hydantoin-propionate (rxn14394, EC 1.14.13.-, 1.17.3.-)
- O2 + 2 4-Imidazolone-5-propanoate + 2 Donor-H2 <=> 2 H+ + 2 Hydantoin-propionate + 2 Acceptor (rxn19923, EC 1.14.13.-)
Consumed in:
- H2O + Hydantoin-propionate <=> H+ + N-Carbamyl-L-glutamate (rxn03329)